Possible Mechanisms of Dark Tea in Cancer Prevention and Management: A Comprehensive Review
Possible Mechanisms of Dark Tea in Cancer Prevention and Management: A Comprehensive Review. Huilin Deng, et al. Nutrients. 2023 Sep;15(18):3903. PMC10534731, F2

The anti-inflammatory pathway of dark tea.

Possible Homo sapiens genes, matched automatically to the figure's text: MYD88, NOX4, HIF1A
